Reaction: CTP + MocA + molybdopterin = Enzyme-ligand complex
Not balanced or not checked.
Compounds:
- CTP (MNXM1103718; chebi:37563), C9H12N3O14P3, charge -4, SMILES NC1=NC(=O)N([C@@H]2O[C@H](COP(=O)([O-])OP(=O)([O-])OP(=O)([O-])[O-])[C@@H](O)[C@H]2O)C=C1
- MocA (MNXM1137190; sabiorkM:31421)
- molybdopterin (MNXM1365590; chebi:58698), C10H11N5O6PS2, charge -3, SMILES NC1=NC2=C(N[C@H]3C(S)=C([S-])[C@@H](COP(=O)([O-])[O-])O[C@H]3N2)C(=O)N1
- Enzyme-ligand complex (MNXM162296; sabiorkM:29030)

The same reaction in each source database:
- SABIO-RK: CTP + Molybdopterin + MocA = Enzyme-ligand complex

Names: molybdenum cofactor cytidylyltransferase
EC numbers: 2.7.7.76 (molybdenum cofactor cytidylyltransferase)
Source identifiers: SABIO-RK 15297
MetaNetX MNXR194759
